MNXR117403: reaction in the MetaNetX namespace

Reaction: D-maltose (MNXM1106000) + D-glucose (MNXM1364061) = a maltodextrin (MNXM727738) + H2O (WATER)
Not balanced or not checked.
Compounds:
- D-maltose (MNXM1106000; chebi:17306), C12H22O11, charge 0, SMILES OC[C@H]1O[C@H](O[C@H]2[C@H](O)[C@@H](O)C(O)O[C@@H]2CO)[C@H](O)[C@@H](O)[C@@H]1O
- D-glucose (MNXM1364061; chebi:4167), C6H12O6, charge 0, SMILES OC[C@H]1OC(O)[C@H](O)[C@@H](O)[C@@H]1O
- a maltodextrin (MNXM727738; metacycM:Maltodextrins), C18H31O16*, charge 0, SMILES [*]O[C@H]1[C@H](O)[C@@H](O)[C@@H](O[C@H]2[C@H](O)[C@@H](O)[C@@H](O[C@H]3[C@H](O)[C@@H](O)C(O)O[C@@H]3CO)O[C@@H]2CO)O[C@@H]1CO
- H2O (WATER; mnx:WATER), H2O, charge 0, SMILES [H]O[H]
EC numbers: 3.2.1

The same reaction in each source database:
- MetaCyc RXN-12188: a maltodextrin + H2O => maltose + D-glucopyranose
- ModelSEED rxn43391: H2O + Maltodextrins = D-Glucose + Maltose
